Complex: GRIK1-GRIK2-GRIK3 complex
Species: Homo sapiens
Database: CORUM
Description: Heteromeric kainate receptors are formed by the coassembly of GluR5, GluR6, and GluR7. Heteromeric kainate receptors containing both GluR5 and GluR6 subunits exhibited novel functional properties, including reduced desensitization and faster recovery from desensitization than those recorded for homomeric GluR5. GluR5 and GluR7 can coassemble to form heteromeric receptors. The coassembly of GluR7 with GluR6 markedly decreased the amplitude of agonist responses (PMID: 10493729).
Synonyms: GLUR5-GLUR6-GLUR7 complex
Functions: glutamate-gated receptor activity; kainate selective glutamate receptor activity; kainate selective glutamate receptor complex
Drugs: Topiramate (TPM) is a structurally novel broad spectrum anticonvulsant known to have a negative modulatory effect on the alpha-amino-3-hydroxy-5-methyl-4-isoxazole propionic acid (AMPA)/kainate subtypes of glutamate receptors and some types of voltage-gated Na(+) and Ca(2+) channels, and a positive modulatory effect on some types of gamma-aminobutyric acid(A) (GABA(A)) receptors and at least one type of K(+) channels in neurons. In cultured cortical astrocytes, TPM significantly reduced the phophorylation level of GluR1 subunits and binds to AMPA receptors in the dephosphorylated state and thereby exerts an allosteric modulatory effect on the ion channel (PMID: 16092949). Topiramate was also found to alter the gut microbiome to aid in its anti-seizure effect (PMID: 37942078).
Cell line: HEK293 cells
Purification: participant identification method; biophysical; molecular function
Reference: PMID 10493729

Subunits (3):
- GRIK2 (glutamate ionotropic receptor kainate type subunit 2): Glutamate receptor ionotropic, kainate 2
- GRIK1 (glutamate ionotropic receptor kainate type subunit 1): Glutamate receptor ionotropic, kainate 1
- GRIK3 (glutamate ionotropic receptor kainate type subunit 3): Glutamate receptor ionotropic, kainate 3
